ATAD1: pathway-derived functional interactions
Reactome functional interaction network. Organism: Homo sapiens.

ATAD1 is functionally linked, without direction, to [same complex, shared input] PEX19, PEX3.